Mir339 (MGI:MGI:3619354)
Organism: Mus musculus
Type: Gene Ontology causal activity model

Annotated activities:
- Mir339 acts causally upstream of or within cellular response to ethanol [expression pattern: PMID 19091803]
- Mir339 acts causally upstream of or within cellular response to leukemia inhibitory factor [expression pattern: PMID 20439489]